# Transferred to 7.2.2.9
EC 3.6.3.4
Class: Hydrolases > Acting on acid anhydrides > Acting on acid anhydrides to catalyse transmembrane movement of substances

Comment:
- Transferred entry: Cu2+-exporting ATPase. Now EC 7.2.2.9, Cu2+-exporting ATPase

History:
- EC 3.6.3.4 created 2000, modified 2013, deleted 2018
